RHEA:63924: N(4)-acetylcytidine + ATP = N(4)-acetylcytidine 5'-phosphate + ADP + H(+)

Left side:
- N(4)-acetylcytidine [N4-acetylcytidine]: CHEBI:70989; formula C11H15N3O6, charge 0; SMILES CC(=O)Nc1ccn([C@@H]2O[C@H](CO)[C@@H](O)[C@H]2O)c(=O)n1
- ATP [ATP(4−)]: CHEBI:30616; formula C10H12N5O13P3, charge -4; SMILES Nc1ncnc2c1ncn2[C@@H]1O[C@H](COP(=O)([O-])OP(=O)([O-])OP(=O)([O-])[O-])[C@@H](O)[C@H]1O
Right side:
- N(4)-acetylcytidine 5'-phosphate [N4-acetylcytidine 5'-monophosphate(2−)]: CHEBI:149643; formula C11H14N3O9P, charge -2; SMILES CC(=O)Nc1ccn([C@@H]2O[C@H](COP(=O)([O-])[O-])[C@@H](O)[C@H]2O)c(=O)n1
- ADP [ADP(3−)]: CHEBI:456216; formula C10H12N5O10P2, charge -3; SMILES Nc1ncnc2c1ncn2[C@@H]1O[C@H](COP(=O)([O-])OP(=O)([O-])[O-])[C@@H](O)[C@H]1O
- H(+) [hydron]: CHEBI:15378; formula H, charge 1; SMILES [H+]
Reaction SMILES (left to right): CC(=O)NC1=NC(=O)N([C@@H]2O[C@H](CO)[C@@H](O)[C@H]2O)C=C1.NC1=NC=NC2=C1N=CN2[C@@H]1O[C@H](COP(=O)([O-])OP(=O)([O-])OP(=O)([O-])[O-])[C@@H](O)[C@H]1O>>CC(=O)NC1=NC(=O)N([C@@H]2O[C@H](COP(=O)([O-])[O-])[C@@H](O)[C@H]2O)C=C1.NC1=NC=NC2=C1N=CN2[C@@H]1O[C@H](COP(=O)([O-])OP(=O)([O-])[O-])[C@@H](O)[C@H]1O.[H+]
Status: approved, chemically balanced.

Literature: PMID:11306702
